Ortholog: protein phosphatase methylesterase 1
KEGG ortholog K13617
Symbol: PPME1
EC: 3.1.1.89

[Functional classification]
  KEGG Orthology (KO) > Brite Hierarchies > Protein families: metabolism > Peptidases and inhibitors
  Enzymes > 3. Hydrolases > 3.1  Acting on ester bonds > 3.1.1  Carboxylic-ester hydrolases > 3.1.1.89  protein phosphatase methylesterase-1
  Peptidases and inhibitors > Serine peptidases > Family S33

[Genes in model organisms]
  Homo sapiens (human): PPME1
  Mus musculus (house mouse): Ppme1
  Drosophila melanogaster (fruit fly): CG5068
  Caenorhabditis elegans (nematode): B0464.9
  Saccharomyces cerevisiae (budding yeast): PPE1
  Arabidopsis thaliana (thale cress): AT4G10050
  Rattus norvegicus (rat): Ppme1
  Danio rerio (zebrafish): ppme1
  Schizosaccharomyces pombe (fission yeast): SPOM_SPBP4H10.17C
  Oryza sativa japonica (Japanese rice): 4335946

[Cross-references]
  GO: 0051722

[References]
  Ogris E et al. A protein phosphatase methylesterase (PME-1) is one of several novel proteins stably associating with two inactive mutants of protein phosphatase 2A. J Biol Chem 274:14382-91 (1999) PMID:10318862
